Reaction: Diphosphate + AMP + (Z)-3-Fluoro-phosphoenolpyruvate <-> ATP + Phosphate + 3-Fluoropyruvate (SABIO-RK)

Clostridium symbiosum: pyruvate, phosphate dikinase (EC 2.7.9.1).
  - (Z)-3-Fluoro-phosphoenolpyruvate + Diphosphate + AMP => Phosphate + 3-Fluoropyruvate + ATP; pH 6.8, 25 °C; concentration(AMP) 0.0004 M, Vmax/Km((Z)-3-Fluoro-phosphoenolpyruvate) 10.83 s^-1 g^-1, concentration(Mg2+) 0.02 M, concentration((Z)-3-Fluoro-phosphoenolpyruvate) 0 to 0.001 M, Km((Z)-3-Fluoro-phosphoenolpyruvate) 0.000752 M, Vmax 8.167e-06 katal g^-1, concentration(Diphosphate) 4e-05 M